3-ketolithocholic acid
Tetraodon, Comparative Toxicogenomics Database, MeSH C455860

3-ketolithocholic acid results in increased activity of protein:
- VDR (PMID 21291553)
